(+)-kolavenyl diphosphate (cpd33540) in ModelSEED biochemistry

formula C20H34O7P2, charge -2, mass 447.424; SMILES CC1=CCC[C@H]2[C@](C)(CC/C(C)=C/COP(=O)([O-])OP(=O)([O-])O)[C@@H](C)CC[C@]12C; InChIKey LKJRXYMJDDAXEN-LZLHAIBVSA-L

Synonyms: (2E)-3-methyl-5-[(1R,2S,4aS,8aS)-1,2,4a,5-tetramethyl-1,2,3,4,4a,7,8,8a-octahydronaphthalen-1-yl]pent-2-en-1-yl diphosphate

MetaCyc CPD-20430; ChEBI 138311

Formed in:
- Geranylgeranyl diphosphate => (+)-kolavenyl diphosphate (rxn44163, EC 5.5.1.29)
Consumed in:
- H2O + (+)-kolavenyl diphosphate => PPi + CPD-20431 (rxn40514, EC 3.1.7.12)